EC 6.3.2.3: glutathione synthase (BRENDA) (part 2 of 6)
Reaction: ATP + gamma-L-glutamyl-L-cysteine + glycine = ADP + phosphate + glutathione

Tanaka, T.; Yamaguchi, H.; Kato, H.; Nishioka, T.; Katsube, Y.; Oda, J. Flexibility impaired by mutations related the multifunctional roles of the loop in glutathione synthetase (1993), Biochemistry, 32, 12398-12404.
Organisms: Escherichia coli
Protein: wild-type and mutant enzymes
Substrates and products: ATP + gamma-Glu-L-Cys + Gly -> ADP + phosphate + glutathione
KM: Km-values for Gly and gamma-Glu-Cys are sensitive to the mutation and drastically increased
kcat: turnover number is fatally reduced in the P227V/G240V mutant
Variants: G240V (mutant enzymes replaced with Val at the basal position of the flexible loop (P227V, G240V, and P227V/G240V) are identical with wild-type enzyme in their crystal structures, except the loop region); P227V (mutant enzymes replaced with Val at the basal position of the flexible loop (P227V, G240V, and P227V/G240V) are identical with wild-type enzyme in their crystal structures, except the loop region); P227V/G240V (mutant enzymes replaced with Val at the basal position of the flexible loop (P227V, G240V, and P227V/G240V) are identical with wild-type enzyme in their crystal structures, except the loop region)
Stability: the remaining activity after arginyl-endopeptidase treatment is higher in the presence of ATP and/or gamma-Glu-Cys than in their absence
Crystal structure: mutant enzymes replaced with Val at the basal position of the flexible loop (P227V, G240V, and P227V/G240V) are identical with wild-type enzyme in their crystal structures, except the loop region

Kato, H.; Tanaka, T.; Yamaguchi, H.; Hara, T.; Nishioka, T.; Katsube, Y.; Oda, J. Flexible loop that is novel catalytic machinery in a ligase. Atomic structure and function of the loopless glutathione synthetase (1994), Biochemistry, 33, 4995-4999.
Organisms: Escherichia coli, Escherichia coli B / ATCC 11303
Protein: B; wild-type and loopless mutant, in which the loop (Ile226-Arg241) is replaced with 3 Gly residues [Escherichia coli]; B [Escherichia coli B / ATCC 11303]
Reaction and mechanism: ATP + gamma-L-glutamyl-L-cysteine + glycine = ADP + phosphate + glutathione (the catalytic mechanism is proposed to proceed via phosphorylation of the dipeptide substrate to yield an acyl phosphate intermediate. This intermediate is subsequently attacked by glycine, followed by loss of inorganic phosphate, leading to glutathione formation) [Escherichia coli]
Substrates and products: ATP + gamma-Glu-L-Cys + Gly -> ADP + phosphate + glutathione [Escherichia coli, Escherichia coli B / ATCC 11303]; the loopless mutant shows gamma-Glu-L-Cys-dependent ATP hydrolase activity to almost the same extent as its glutathione synthetase activity [Escherichia coli, Escherichia coli B / ATCC 11303]
KM: loopless mutant with increased Km-values, especially for Gly [Escherichia coli]; 0.24 mM for ATP (gamma-Glu-Cys, wild-type enzyme) [Escherichia coli]; 0.7 mM for gamma-Glu-Cys (loopless mutant) [Escherichia coli]; 0.91 mM for Gly (wild-type enzyme) [Escherichia coli]; 1.54 mM for ATP (loopless mutant) [Escherichia coli]; 29.8 mM for Gly (loopless mutant) [Escherichia coli]
kcat: loopless mutant with a 930fold decrease in turnover number [Escherichia coli]
Variants: the crystal structure of the loopless mutant, in which the loop is replaced by 3 Gly residues, is identical with that of the wild-type enzyme. Replacement of the loop increases the Km-values, especially for glycine, and a 930fold decrease in turnover number. The loopless mutant shows gamma-Glu-L-Cys-dependent ATP hydrolase activity to almost the same extent as its glutathione synthetase activity [Escherichia coli]
Crystal structure: the crystal structure of the loopless mutant, in which the loop is replaced by 3 Gly residues, is identical with that of the wild-type enzyme [Escherichia coli]

Tanaka, T.; Kato, H.; Nishioka, T.; Oda, J. Mutational and proteolytic studies on a flexible loop in glutathione synthetase from Escherichia coli B: the loop and arginine 233 are critical for the catalytic reaction (1992), Biochemistry, 31, 2259-2265.
Organisms: Escherichia coli, Escherichia coli B / ATCC 11303
Protein: B [Escherichia coli, Escherichia coli B / ATCC 11303]
Substrates and products: ATP + gamma-Glu-L-Cys + Gly -> ADP + phosphate + glutathione [Escherichia coli, Escherichia coli B / ATCC 11303]
Stability: proteolysis by arginyl endopeptidase or trypsin causes a time-dependent decrease in activity. Only one peptide bond between Arg233 and Gly234 in the loop is cleaved [Escherichia coli]

Hara, T.; Kato, H.; Katsube, Y.; Oda, J. A pseudo-Michaelis quarternary complex in the reverse reaction of a ligase: structure of Escherichia coli B glutathione synthetase complexed with ADP, glutathione, and sulfate at 2.0 A resolution (1996), Biochemistry, 35, 11967-11974.
Organisms: Escherichia coli
Protein: gshB (P04425)
Substrates and products: ATP + gamma-Glu-L-Cys + Gly -> ADP + phosphate + glutathione
Crystal structure: structure of Escherichia coli B glutathione synthetase complexed with ADP, glutathione, and sulfate at 2.0 A resolution

Cornell, J.S.; Meister, A. Glutathione and gamma-glutamyl cycle enzymes in crypt and villus tip cells of rat jejunal mucosa (1976), Proc. Natl. Acad. Sci. USA, 73, 420-422.
Organisms: Rattus norvegicus
Natural substrates and products: ATP + gamma-Glu-L-Cys + Gly -> ?
Substrates and products: ATP + gamma-Glu-L-Cys + Gly -> ADP + phosphate + glutathione
Source tissue: crypt; jejunum (mucosa)

Wendel, A.; Flohe, L. Kinetische Versuche zum Reaktionsmechanismus der Glutathion-synthetase (EC 6.3.2.3) (1972), Hoppe-Seyler's Z. Physiol. Chem., 353, 523-530.
Organisms: Bos taurus
Substrates and products: ATP + gamma-Glu-aminobutyrate + Gly -> ADP + phosphate + ophthalmic acid; ATP + gamma-Glu-L-Cys + Gly -> ADP + phosphate + glutathione
KM: kinetic measurements
Source tissue: blood

Gali, R.R.; Board, P.G. Sequencing and expression of a cDNA for human glutathione synthetase (1995), Biochem. J., 310, 353-358.
Organisms: Homo sapiens
Substrates and products: ATP + gamma-Glu-L-Cys + Gly -> ADP + phosphate + glutathione
Subunits: dimer (2 * 52352, calculation from nucleotide sequence)
Molecular weight: 52352 Da (2 * 52352, calculation from nucleotide sequence)
pH optimum: 7-7.5
Cloning: expression in Escherichia coli

Frendo, P.; Jimenez, M.J.; Mathieu, C.; Duret, L.; Gallesi, D.; Van de Sype, G.; Herouart, D.; Puppo, A. A Medicago truncatula homoglutathione synthetase is derived from glutathione synthetase by gene duplication (2001), Plant Physiol., 126, 1706-1715.
Organisms: Medicago truncatula
Protein: gshs1 (Q94GA0) (gene gshs1, cv. Jemalong genotype J5)
Reaction and mechanism: ATP + gamma-L-glutamyl-L-cysteine + glycine = ADP + phosphate + glutathione (residues A534 and A535 are involved in substrate binding and determination of substrate specificity)
Natural substrates and products: ATP + gamma-L-Glu-L-Cys + Gly -> ADP + phosphate + glutathione
Cofactors: ATP
Cloning: gene gshs1, construction of cDNA library, DNA and amino acid sequence determination and analysis, expression in enzyme-deficient Escherichia coli strain 830, phylogenetic analysis reveals that gshs1 and gshs2, encoding homoglutathione synthetase, are a result of gene duplication, genomic organization
Names used: Glutathione synthetase; GS; GSHS1

Moran, J.F.; Iturbe-Ormaetxe, I.; Matamoros, M.A.; Rubio, M.C.; Clemente, M.R.; Brewin, N.J.; Becana, M. Glutathione and homoglutathione synthetases of legume nodules. Cloning, expression, and subcellular localization (2000), Plant Physiol., 124, 1381-1392.
Organisms: Phaseolus vulgaris, Pisum sativum, Vigna unguiculata
Protein: hgshs (Q9FV26) (isozyme GSHS2, strain 3622) [Phaseolus vulgaris]; hgshs (Q9FV27), gshs (Q9FVA2) (hgshs (Q9FV27): isozyme GSHS2; gshs (Q9FVA2): isozyme GSHS1) [Pisum sativum]; cowpea, strain 32H1 [Vigna unguiculata]
Natural substrates and products: ATP + gamma-Glu-L-Cys + Gly => ADP + phosphate + gamma-glutathione [Vigna unguiculata, Pisum sativum, Phaseolus vulgaris]
Cofactors: ATP [Vigna unguiculata, Pisum sativum, Phaseolus vulgaris]
Specific activity: 0.0006 µmol/min/mg (crude extract and cytosolic fraction of leaves) [Vigna unguiculata]; 0.0008 µmol/min/mg (mitochondrial fraction of leaves) [Vigna unguiculata]; 0.0094 µmol/min/mg (bacteroid isolate) [Phaseolus vulgaris]; 0.0127 µmol/min/mg (bacteroid isolate) [Vigna unguiculata]
Localisation: cytosol (isozyme GSHS2) [Pisum sativum, Phaseolus vulgaris]; cytosol (of nodule bacteroid and leaf) [Vigna unguiculata]; mitochondrion (isozyme GSHS1) [Pisum sativum]; mitochondrion (of nodule) [Vigna unguiculata]; plastid (isozyme GSHS2) [Phaseolus vulgaris]
Source tissue: leaf [Vigna unguiculata, Pisum sativum]; isozyme GSHS2 is not expressed in leaves [Pisum sativum, Phaseolus vulgaris]; nodule [Pisum sativum]; nodule (bacteroid) [Vigna unguiculata, Phaseolus vulgaris]
Post-translational modification: isozyme GSHS2 contains no signal peptide [Pisum sativum]; proteolytic modification (isozyme GSHS1 precursor contains a signal peptide of about 20 amino acid length, cleavage site is FFSKH-/-IPST) [Pisum sativum]; proteolytic modification (isozyme GSHS2 precursor contains a signal peptide of about 59 amino acid length, cleavage site is NSAPL-/-AEPD) [Phaseolus vulgaris]
pI: 5.5 (isozyme GSHS2, isoelectric focusing) [Pisum sativum]; 5.6-5.9 (isozyme GSHS2 precursor, isoelectric focusing) [Phaseolus vulgaris]; 6.5 (isozyme GSHS1 precursor, isoelectric focusing) [Pisum sativum]
Cloning: DNA and amino acid sequence determination [Pisum sativum, Phaseolus vulgaris]
Names used: Glutathione synthetase [Vigna unguiculata, Phaseolus vulgaris, Pisum sativum]; GSHS [Vigna unguiculata, Phaseolus vulgaris, Pisum sativum]

Luo, J.L.; Huang, C.S.; Babaoglu, K.; Anderson, M.E. Novel kinetics of mammalian glutathione synthetase: characterization of gamma-glutamyl substrate cooperative binding (2000), Biochem. Biophys. Res. Commun., 275, 577-581.
Organisms: Rattus norvegicus
Reaction and mechanism: ATP + gamma-L-glutamyl-L-cysteine + glycine = ADP + phosphate + glutathione (substrate binding kinetics and mechanism, negative cooperativity of gamma-L-Glu-L-Cys)
Natural substrates and products: ATP + gamma-L-Glu-L-Cys + Gly <=> ADP + phosphate + glutathione (second step in the biosynthesis of glutahione)
Substrates and products: ATP + gamma-L-Glu-L-alpha-aminobutyrate + Gly <=> ADP + phosphate + glutathione; ATP + gamma-L-Glu-L-Cys + Gly <=> ADP + phosphate + glutathione (wild-type enzyme shows negative cooperativity in binding of gamma-L-Glu-L-Cys)
Cofactors: ATP
Metals and ions: Mg2+
KM: kinetics; 0.037 mM for ATP (recombinant enzyme, pH 8.2, 37°C); 0.042 mM for gamma-L-Glu-L-alpha-aminobutyrate (recombinant enzyme, pH 8.2, 37°C); 0.913 mM for glycine (recombinant enzyme, pH 8.2, 37°C)
kcat: 13 s-1 for ATP (recombinant enzyme, pH 8.2, 37°C); 13 s-1 for glycine (recombinant enzyme, pH 8.2, 37°C); 13 s-1 for gamma-L-Glu-L-alpha-aminobutyrate (recombinant enzyme, pH 8.2, 37°C)
Specific activity: 11 µmol/min/mg (purified recombinant enzyme)
Subunits: homodimer (one active site for each subunit)
pH optimum: 8.2 (assay at)
Temperature optimum: 37 °C (assay at)
Cloning: expression in Escherichia coli BL21(DE3)
Purification: recombinant from Escherichia coli BL21(DE3), to homogeneity
Names used: Glutathione synthetase

Njalsson, R.; Norgren, S.; Larsson, A.; Huang, C.S.; Anderson, M.E.; Luo, J.L. Cooperative binding of gamma-glutamyl substrate to human glutathione synthetase (2001), Biochem. Biophys. Res. Commun., 289, 80-84.
Organisms: Homo sapiens
Natural substrates and products: ATP + gamma-L-Glu-L-Cys + Gly -> ADP + phosphate + glutathione (final step of glutathione biosynthesis)
Substrates and products: ATP + gamma-glutamyl-alpha-aminobutyrate -> ?; ATP + gamma-L-Glu-L-Cys + Gly -> ADP + phosphate + glutathione (gamma-glutamyl-cysteine is bound cooperatively by the enzyme, ATP might play a key role in sequential binding, but its amount does not alter the cooperative binding of gamma-glutamyl-cysteine)
Cofactors: ATP
KM: kinetics of cooperative substrate binding; 0.063 mM for gamma-glutamyl-alpha-aminobutyrate (pH 8.2, 37°C); 0.248 mM for ATP (pH 8.2, 37°C); 0.452 mM for glycine (pH 8.2, 37°C)
pH optimum: 8.2 (assay at)
Temperature optimum: 37 °C (assay at)
Cloning: expression in Escherichia coli BL21(DE3)
Purification: recombinant enzyme expressed in Escherichia coli, to homogeneity
Names used: Glutathione synthetase; GS

Huang, Z.A.; Yang, H.; Chen, C.; Zeng, Z.; Lu, S.C. Inducers of gamma-glutamylcysteine synthetase and their effects on glutathione synthetase expression (2000), Biochim. Biophys. Acta, 1493, 48-55.
Organisms: Homo sapiens, Rattus norvegicus
Protein: male sprague-dawley rats [Rattus norvegicus]
Natural substrates and products: ATP + gamma-L-Glu-L-Cys + Gly -> ADP + phosphate + glutathione [Homo sapiens, Rattus norvegicus]
Substrates and products: ATP + gamma-L-Glu-L-Cys + Gly -> ADP + phosphate + glutathione (in presence of dithiothreitol) [Rattus norvegicus]; ATP + gamma-L-Glu-L-Cys + Gly -> ADP + phosphate + glutathione (inpresence of dithiothreitol) [Homo sapiens]
Cofactors: ATP [Homo sapiens, Rattus norvegicus]
Activators (+): buthionine sulfoximine (increase in enzyme expression in hepatocytes by 2.55fold after 18 h) [Rattus norvegicus]; diethyl maleate (increase in enzyme expression in hepatocytes 1.6fold) [Rattus norvegicus]; enzyme expression in not affected by insulin and hydrocortisone treatment or by ethanol-feeding, a partial hepatectomy lead to increase in enzyme expression 2.7fold after 12 h [Rattus norvegicus]; tert-butylhydroquinone (increase in enzyme expression in hepatocytes 1.7fold) [Rattus norvegicus]; Thioacetamide (increases the enzyme expression and activity in Chang cells by 50% at 6.66 mM) [Homo sapiens]; Thioacetamide (increases the enzyme expression and activity in hepatocyte cell culture and in liver 5fold in vivo) [Rattus norvegicus]
Inhibitors (-): enzyme expression in not affected by insulin and hydrocortisone treatment or by ethanol-feeding [Rattus norvegicus]
Source tissue: cell culture (Chang cell) [Homo sapiens]; cell culture (hepatocyte) [Rattus norvegicus]; Chang cell (ATCC CCL-13, cell culture) [Homo sapiens]; hepatocyte (cell culture) [Rattus norvegicus]; liver [Homo sapiens, Rattus norvegicus]
pH optimum: 7.3 (assay at) [Homo sapiens, Rattus norvegicus]
Temperature optimum: 37 °C (assay at) [Homo sapiens, Rattus norvegicus]
Names used: Glutathione synthetase [Homo sapiens, Rattus norvegicus]; GS [Homo sapiens, Rattus norvegicus]

Volohonsky, G.; Tuby, C.N.; Porat, N.; Wellman-Rousseau, M.; Visvikis, A.; Leroy, P.; Rashi, S.; Steinberg, P.; Stark, A.A. A spectrophotometric assay of gamma-glutamylcysteine synthetase and glutathione synthetase in crude extracts from tissues and cultured mammalian cells (2002), Chem. Biol. Interact., 140, 49-65.
Organisms: Rattus norvegicus
Protein: Sprague-Dawley rats
Natural substrates and products: ATP + gamma-L-Glu-L-Cys + Gly -> ADP + phosphate + glutathione
Cofactors: ATP
Metals and ions: Mg2+
Inhibitors (-): no inhibition by acivicin
Specific activity: assay development, activity under different reaction conditions in rat liver; 0.0039 µmol/min/mg (cell line OC/CDE22, GSH depleted); 0.0047 µmol/min/mg (cell line M22); 0.0064 µmol/min/mg (cell line OC/CDE22); 0.0078 µmol/min/mg (cell line M22, GSH depleted)
Source tissue: kidney; liver; M22 cell (tumorigenic cell line derived from OC22 by reiterated treatment with N-methyl-N-nitro-N-nitrosoguanidine); OC/CDE22 cell (a non-tumorigenic cell line of oval cells established from livers of rats undergoing carcinogenesis by the choline deficient/ethionine-supplemented diet for 12 weeks)
pH optimum: 8 (assay at)
Temperature optimum: 37 °C (assay at)
Stability: glycerol is required for stabilization of the enzyme during freezing
Storage: -20°C, purified enzyme, 30% glycerol, at least 2 years stable
Purification: from kidney to homogeneity, partially from liver

Kim, S.J.; Shin, Y.H.; Kim, K.; Park, E.H.; Sa, J.H.; Lim, C.J. Regulation of the gene encoding glutathione synthetase from the fission yeast (2003), J. Biochem. Mol. Biol., 36, 326-331.
Organisms: Schizosaccharomyces pombe
Natural substrates and products: ATP + gamma-L-Glu-L-Cys + Gly -> ADP + phosphate + glutathione (gene is regulated by stresses via the Atf1-Spc-1-Wis1 signal pathway)
Substrates and products: ATP + gamma-L-Glu-L-Cys + Gly -> ADP + phosphate + glutathione
Inhibitors (-): Cd2+ (wild-type cells are not able to grow on cadmium chloride containing substrate, but the recombinant strain is able to survive at 1 mM cadmium chloride concentration, the wild-type can grow on 1 mM Cd2+ in presence of 20 mM GSH); Hg2+ (wild-type cells are not able to grow on mercuric chloride containing substrate, but the recombinant strain is able to survive at 0.01 mM mercuric chloride concentration, the wild-type can grow on 0.01 mM Hg2+ in presence of 20 mM GSH); L-buthionine-(S,R)-sulfoximine (induction of enzyme expression at 0.01 mM); menadione (wild-type cells are not able to grow on menadione containing substrate, but the recombinant strain is able to survive at 0.1 mM menadione, induction of enzyme expression by superoxide generation); no induction of enzyme expression by thioacetamide
pH optimum: 8.2 (assay at)
Temperature optimum: 37 °C (assay at)
Cloning: expression in Schizosaccharomyces pombe, results in 1.4fold higher glutathione content and 1.9fold ncreased enzyme activity, regulation by the Atf1-Spc-1-Wis1 signal pathway
Names used: Glutathione synthetase; GS

Yang, H.; Zeng, Y.; Lee, T.D.; Yang, Y.; Ou, X.; Chen, L.; Haque, M.; Rippe, R.; Lu, S.C. Role of AP-1 in the coordinate induction of rat glutamate-cysteine ligase and glutathione synthetase by tert-butylhydroquinone (2002), J. Biol. Chem., 277, 35232-35239.
Organisms: Rattus norvegicus
Natural substrates and products: ATP + gamma-L-Glu-L-Cys + Gly -> ADP + phosphate + glutathione
Activators (+): activator protein 1 (i.e. AP-1, mediates the induction of enzyme expression by tert-butylhydroquinone, binds to the enzyme promotor, antagonisted by c-jun, a dominant negative which is also produced in enhanced levels after treatment with tert-butylhydroquinone); tert-butylhydroquinone (regulatory role, activator protein 1 AP-1-mediated induction of enzyme expression, 35fold increase in activity in recombinant H4IIE cells, induction of c-jun formation, which is a negative regulatory protein blocking the binding of activatot protein 1 to the promotor)
Inhibitors (-): c-jun (negative regulation of enzyme expression by blocking the binding of AP-1 to the promotor); tert-butylhydroquinone (regulatory role, activator protein 1 AP-1-mediated induction of enzyme expression, 35fold increase in activity in recombinant H4IIE cells, induction of c-jun formation, which is a negative regulatory protein blocking the binding of activator protein 1 to the promotor)
Cloning: cloning of the 2.2 kb 5'-flanking region, DNA sequence determination and analysis, promotor determination, determination of positive and negative regulation regions, e.g. NF1 repressor for induction of enzyme expression by tert-butylhydroquinone, expression in H4IIE cells, ATCC CRL-1548, via transformation by recombinant adenovirus vector
Names used: Glutathione synthetase; GS

Phlippen, N.; Hoffmann, K.; Fischer, R.; Wolf, K.; Zimmermann, M. The glutathione synthetase of Schizosaccharomyces pombe is synthesized as a homodimer but retains full activity when present as a heterotetramer (2003), J. Biol. Chem., 278, 40152-40161.
Organisms: Schizosaccharomyces pombe
Protein: gene gshs2
Substrates and products: ATP + gamma-L-Glu-L-Cys + Gly -> ADP + phosphate + glutathione (cells are not able to grow without glutathione, wild-type and all mutant enzyme forms can restore activity of the deficient mutant strain on minimal medium without glutathione)
Cofactors: ATP
Specific activity: 17.2 µmol/min/mg (purified recombinant wild-type enzyme after complete proteoltic cleavage); 17.3 µmol/min/mg (purified recombinant isolated subfragments of 24 and 36 kDa); 19.3 µmol/min/mg (purified recombinant deletion mutant lacking 15 amino acids); 20.1 µmol/min/mg (purified recombinant wild-type enzyme); 21.9 µmol/min/mg (purified recombinant enzyme mutant with eliminated cleavage site)
Variants: elimination of the protease cleavage site in the 56 kDa subunit by site-directed mutagenesis results in expression of a stable and functional enzyme
Subunits: dimer (2 * 56000, SDS-PAGE); identification of the protease cleavage site of the 56 kDa subunit, which is cleaved into a 24 kDa and a 36 kDa fragment, also on storage at -20°C, the formed heterotetramer is fully active
Molecular weight: 56000 Da (2 * 56000, SDS-PAGE); 120000 Da (gel filtration)
pH optimum: 8.2 (assay at)
Crystal structure: structure modeling
Cloning: DNA sequence analysis, overexpression of gene gshs2 in an enzyme-deficient Schizosaccharomyces pombe strain, expression of wild-type enzyme, isolated enzyme subunit fragments and mutants as C-terminally His-tagged proteins, subcloning in Escherichia coli DH5alpha
Purification: recombinant His-tagged wild-type and mutant enzymes from Schizosaccharomyces pombe mutant strain, to homogeneity
Names used: Glutathione synthetase; GS

Dinescu, A.; Cundari, T.R.; Bhansali, V.S.; Luo, J.L.; Anderson, M.E. Function of conserved residues of human glutathione synthetase: implications for the ATP-grasp enzymes (2004), J. Biol. Chem., 279, 22412-22421.
Organisms: Homo sapiens
Protein: GSS (P48637)
Reaction and mechanism: ATP + gamma-L-glutamyl-L-cysteine + glycine = ADP + phosphate + glutathione (mechanism, active site residues are Glu144, Asn146, Lys305, and Lys364, interaction of these residues with the ligands is essential for enzyme activity, especially Glu144 seems to be very important for stabilization of the reaction intermediate, but the active site residues are not essential for the overall enzyme structure)
Natural substrates and products: ATP + gamma-L-Glu-L-Cys + Gly -> ADP + phosphate + glutathione (second step in the biosynthesis of glutahione)
Substrates and products: ATP + gamma-L-Glu-L-Cys + Gly -> ADP + phosphate + glutathione (wild-type enzyme shows negative cooperativity)
Cofactors: ATP (dependent on)
Metals and ions: Mg2+ (2 ions bound per enzyme molecule, binding structure and kinetics)
KM: kinetics, substrate and ligand binding, wild-type enzyme and mutants; 0.07 mM for ATP (wild-type enzyme, pH 8.2, 37°C); 0.25 mM for glycine (mutant K305A, pH 8.2, 37°C); 0.34 mM for gamma-L-Glu-L-Cys (mutant K305A, pH 8.2, 37°C); 0.4 mM for gamma-L-Glu-L-Cys (mutant K305E, pH 8.2, 37°C); 0.66 mM for gamma-L-Glu-L-Cys (wild-type enzyme, pH 8.2, 37°C); 0.83 mM for ATP (mutant K305A, pH 8.2, 37°C); 1.75 mM for glycine (wild-type enzyme, pH 8.2, 37°C); 1.96 mM for glycine (mutant K305E, pH 8.2, 37°C); 2.66 mM for ATP (mutant K305E, pH 8.2, 37°C)
kcat: 0.003 s-1 for gamma-L-Glu-L-Cys (mutant E144K and mutant N146D, pH 8.2, 37°C); 0.007 s-1 for gamma-L-Glu-L-Cys (mutant N146A, pH 8.2, 37°C); 0.008 s-1 for gamma-L-Glu-L-Cys (mutant K364A, pH 8.2, 37°C); 0.015 s-1 for gamma-L-Glu-L-Cys (mutant K364E, pH 8.2, 37°C); 0.336 s-1 for gamma-L-Glu-L-Cys (mutant K305E, pH 8.2, 37°C); 0.423 s-1 for gamma-L-Glu-L-Cys (mutant K305A, pH 8.2, 37°C); 6.5 s-1 for gamma-L-Glu-L-Cys (wild-type enzyme, pH 8.2, 37°C)
Variants: E144A (site-directed mutagenesis, 0.05% activity compared to the wild-type enzyme, unaltered tertiary structure); E144K (site-directed mutagenesis, inactive mutant, unaltered tertiary structure); K305A (site-directed mutagenesis, 6.5% activity compared to the wild-type enzyme, 7fold increased Km for glycine, loss of negative cooperativity, 105fold increased Km for ATP, unaltered tertiary structure); K305E (site-directed mutagenesis, 5% activity compared to the wild-type enzyme, loss of negative cooperativity, 40fold increased Km for ATP, unaltered tertiary structure); K364A (site-directed mutagenesis, 0.1% activity compared to the wild-type enzyme, unaltered tertiary structure); K364E (site-directed mutagenesis, 0.2% activity compared to the wild-type enzyme, unaltered tertiary structure); N146A (site-directed mutagenesis, 0.1% activity compared to the wild-type enzyme, unaltered tertiary structure); N146D (site-directed mutagenesis, 0.05% activity compared to the wild-type enzyme, unaltered tertiary structure); N146K (site-directed mutagenesis, inactive mutant, unaltered tertiary structure)
Subunits: active site residues are Glu144, Asn146, Lys305, and Lys364, interaction of these residues with the ligands is essential for enzyme activity, especially with Glu144, but they are not essential for the overall enzyme structure
pH optimum: 8.2 (assay at)
Temperature optimum: 37 °C (assay at)
Crystal structure: computational structure modeling of wild-type and mutant enzymes using crystal structure data at 2.1 A resolution, interactions of actie site residues Glu144, Asn146, Lys305, and Lys364, and ligands ADP2-, SO42-, and Mg2+
Cloning: expression of N-terminally His-tagged wild-type enzyme in Escherichia coli BL21(DE3)
Purification: recombinant His-tagged wild-type enzyme from Escherichia coli, to homogeneity
Names used: Glutathione synthetase; GS; the enzyme belongs to the glutathione synthetase ATP-binding domain-like superfamily

Tchantchou, F.; Graves, M.; Ashline, D.; Morin, A.; Pimenta, A.; Ortiz, D.; Rogers, E.; Shea, T.B. Increased transcription and activity of glutathione synthase in response to deficiencies in folate, vitamin E, and apolipoprotein E (2004), J. Neurosci. Res., 75, 508-515.
Organisms: Mus musculus
Protein: normal and ApoE-/- mice
Natural substrates and products: ATP + gamma-L-Glu-L-Cys + Gly -> ADP + phosphate + glutathione (ApoE-deficient mice show reduced enzyme expression and activity, genetic regulation mechanism, overview)
Substrates and products: ATP + gamma-L-Glu-L-Cys + Gly -> ADP + phosphate + glutathione
Cofactors: ATP
Activators (+): folate and vitamin E depletion leads to 18% increased enzyme expression and activity, mice mutants lacking apolipoprotein E show even higher activation rates of 31% on minimal diet compared to the wild-type on normal diet
Specific activity: 3-8 µmol/min/mg (about, wild-type mice on minimal diet); 32 µmol/min/mg (about, ApoE-deficient mice on normal diet); 33.5 µmol/min/mg (about, wild-type mice on normal diet); 43 µmol/min/mg (about, ApoE-deficient mice on minimal diet)
Source tissue: brain
Variants: ApoE-deficient mice show reduced enzyme expression and activity
pH optimum: 8 (assay at)
Temperature optimum: 37 °C (assay at)
Purification: partial from brain
Names used: GS

Zhu, Y.L.; Pilon-Smits, E.A.H.; Jouanin, L.; Terry, N. Overexpression of glutathione synthetase in Indian mustard enhances cadmium accumulation and tolerance (1999), Plant Physiol., 119, 73-79.
Organisms: Brassica juncea, Escherichia coli
Protein: indian mustard [Brassica juncea]; gene gshII [Escherichia coli]
Natural substrates and products: ATP + gamma-Glu-L-Cys + Gly => ADP + phosphate + glutathione [Escherichia coli, Brassica juncea]
Cofactors: ATP [Escherichia coli, Brassica juncea]
Metals and ions: Cd2+ (transgenic plants overexpressing the enzyme from Escherichia coli show enhanced tolerance against cadmium, 3fold in the shoot) [Brassica juncea]; transgenic plants overexpressing the enzyme from Escherichia coli show enhanced salt tolerance [Brassica juncea]
Source tissue: root [Brassica juncea]; seed [Brassica juncea]; shoot [Brassica juncea]
Variants: construction of transgenic plants by overexpression of the enzyme in the cytosol of Brassica juncea, i.e. Indian mustard, transgenic plants show 3fold increased ability in the shoot compared to the wild-type to accumulate and tolerate heavy metals, e.g. cadmium, for use in detoxification [Escherichia coli]; construction of transgenic plants by overexpression of the Escherichia coli enzyme, encoded by gene gshII, in the cytosol of transgenic plants, the plants show 3fold increased ability in the shoot compared to the wild-type to accumulate and tolerate heavy metals, e.g. cadmium [Brassica juncea]
Subunits: x * 38000, SDS-PAGE [Escherichia coli]
Molecular weight: 38000 Da (x * 38000, SDS-PAGE) [Escherichia coli]
Cloning: overexpression in Brassica juncea plants via infection with Agrobacterium tumefaciens, under control of the 35S cauliflower mosaic virus promotor [Escherichia coli]
Application: biotechnology (overexpression of the enzyme in transgenic plants offers a promising strategy for the production of plants with superior heavy-metal phytoremediation capacity) [Brassica juncea]
Names used: Glutathione synthetase [Escherichia coli, Brassica juncea]; GS [Escherichia coli, Brassica juncea]

Gogos, A.; Shapiro, L. Large conformational changes in the catalytic cycle of glutathione synthase (2002), Structure, 10, 1669-1676.
Organisms: Saccharomyces cerevisiae
Protein: GSH2 (Q08220)
Reaction and mechanism: ATP + gamma-L-glutamyl-L-cysteine + glycine = ADP + phosphate + glutathione (determination of reaction and substrate binding mechanisms, large conformational changes in the catalytic cycle)
Natural substrates and products: ATP + gamma-L-Glu-L-Cys + Gly => ADP + phosphate + glutathione (final step in glutathione biosynthesis)
Substrates and products: ATP + gamma-L-Glu-L-Cys + Gly => ADP + phosphate + glutathione
Cofactors: ATP (dependent on, binding structure)
Metals and ions: Mg2+ (required, binding structure)
Subunits: dimer (homodimer, crystal structure)
Crystal structure: crystallization by vapour-diffusion hanging-drop method of the free enzyme or the enzyme liganded to substrate gamma-glutamylcysteine and non-hydrolyzable ATP-substrate-analogue AMP-PNP, 17 mg/ml enzyme in 10 mM Tris-HCl, pH 8.0, 150 mM NaCl, 1 mM DTT, plus equal volume of reservoir solution: for crystals of free enzyme with 1.97 M ammonium sulfate, 0.1 M Tris-HCl, pH 8.0, 2% PEG 400 at 22°C, or for the liganded enzyme with 3 mM AMP-PNP, 10 mM MgCl2, 3 mM gamma-glutamylcysteine against a well solution of 2.2 M ammonium sulfate, 0.1 M Tris-HCl, pH 8.0, 2% PEG 400, 5 mM TCEP, 40 mM MgCl2, at 22°C, X-ray diffraction structure determination and analysis at 2.3 A and 1.8 A, respectively
Names used: GS; enzyme belongs to the ATP-grasp enzyme superfamily

Njalsson, R.; Carlsson, K.; Bhansali, V.; Luo, J.L.; Nilsson, L.; Ladenstein, R.; Anderson, M.; Larsson, A.; Norgren, S. Human hereditary glutathione synthetase deficiency: kinetic properties of mutant enzymes (2004), Biochem. J., 381, 489-494.
Organisms: Homo sapiens
Protein: GSS (P48637)
Natural substrates and products: ATP + gamma-Glu-L-Cys + Gly -> ADP + phosphate + glutathione (patients with hereditary glutathione synthetase deficiency suffer from haemolytic anaemia, 5-oxoprolinuria, metabolic acidosis, recurrent bacterial infections and various degrees of central nervous system dysfunction)
Substrates and products: ATP + gamma-Glu-L-Cys + Gly -> ADP + phosphate + glutathione
KM: 0.02 mM for ATP (mutant enzyme Y270H); 0.04 mM for ATP (mutant enzyme D219G); 0.05 mM for ATP (mutant enzyme P314L); 0.05 mM for ATP (mutant enzyme Y270C); 0.07 mM for ATP (wild-type enzyme); 0.09 mM for ATP (mutant enzyme R283C); 0.73 mM for ATP (mutant enzyme L188P); 1.02 mM for Gly (mutant enzyme R283C); 1.05 mM for ATP (mutant enzyme D219A); 1.24 mM for Gly (mutant enzyme Y270H); 1.43 mM for Gly (mutant enzyme Y270C); 1.51 mM for Gly (mutant enzyme D219G); 1.64 mM for Gly (mutant enzyme P314L); 1.75 mM for Gly (wild-type enzyme); 2.07 mM for Gly (mutant enzyme D219A); 2.25 mM for Gly (mutant enzyme L188P)
Variants: D219A (naturally occurring missense mutation expressed using a His-tagged, Escherichia coli-based expression system, decreases Vmax to 4% of the wild-type activity); D219G (naturally occurring missense mutation expressed using a His-tagged, Escherichia coli-based expression system, decreases Vmax to 27% of the wild-type activity. Negative cooperativity for L-gamma-glutamyl-L-alpha-aminobutyric acid is changed to positive); L188P (naturally occurring missense mutation expressed using a His-tagged, Escherichia coli-based expression system, decreases Vmax to 9% of the wild-type activity); P314L (naturally occurring neutral mutation); R283C (naturally occurring missense mutation expressed using a His-tagged, Escherichia coli-based expression system, decreases Vmax to 13% of the wild-type activity); Y208C (naturally occurring missense mutation expressed using a His-tagged, Escherichia coli-based expression system, decreases Vmax to 2% of the wild-type activity); Y270H (naturally occurring missense mutation expressed using a His-tagged, Escherichia coli-based expression system, decreases Vmax to 6% of the wild-type activity)
Cloning: seven naturally occurring missense mutations (L188P, D219A, D219G, Y270C, Y270H, R283C and P314L) are expressed using a His-tagged, Escherichia coli-based expression system